Regulon: Mll0059 regulon
Organism: Sinorhizobium meliloti 1021
Source: RegPrecise 3
Regulator type: Transcription factor
Size: 3 genes in 3 operons
Method: comparative genomics reconstruction; positions are relative to the first gene's start codon
Regulator family: GntR/MocR
Regulator locus tag: SMc00490
Regulog: Mll0059 - Rhizobiales

Regulated operons:
- phzF. Site: AATTGTCA-(3)-AGACAAGT at -85 (score 7.7). Genes: phzF (SMc03984): Phenazine biosynthesis protein PhzF like.
- Mll0059. Site: AATTGTCA-(3)-TGACAACT at -10 (score 9). Genes: Mll0059 (SMc00490): Transcriptional regulator, GntR family domain / Aspartate aminotransferase (EC 2.6.1.1).
- PF06568. Site: AGTTGTCA-(3)-TGACAATT at -181 (score 9). Genes: PF06568 (SMc00491): Domain of unknown function (DUF1127).
